Reaction: 2-Amino-2-methylpropanoate <-> 2-Amino-2-methylpropanoate (SABIO-RK)

Streptococcus pyogenes: enzyme. Source: Transport of alpha-aminoisobutyric acid by Streptococcus pyogenes and its derived L-form (PMID 7033209).
  - 2-Amino-2-methylpropanoate => 2-Amino-2-methylpropanoate; pH 7, 37 °C; Km(2-Amino-2-methylpropanoate) 0.00041 M, Vmax 3e-08 mol s^-1 g^-1, concentration(2-Amino-2-methylpropanoate) 2e-05 to 0.001 M
  - 2-Amino-2-methylpropanoate => 2-Amino-2-methylpropanoate; pH 7, 37 °C; concentration(2-Amino-2-methylpropanoate) 2e-05 to 0.001 M, Km(2-Amino-2-methylpropanoate) 4.8e-05 M, Vmax 2.5e-08 mol s^-1 g^-1
  - 2-Amino-2-methylpropanoate => 2-Amino-2-methylpropanoate; pH 7, 37 °C; Km(2-Amino-2-methylpropanoate) 0.00065 M, Vmax 4.167e-08 mol s^-1 g^-1, concentration(2-Amino-2-methylpropanoate) 2e-05 to 0.001 M
  - 2-Amino-2-methylpropanoate => 2-Amino-2-methylpropanoate; inhibited by L-Serine; rate law Competitive inhibition; pH 7, 37 °C; concentration(2-Amino-2-methylpropanoate) 0 to 4e-05 M, Ki(L-Serine) 0.00023 M, concentration(L-Serine) 0.0012 M
  - 2-Amino-2-methylpropanoate => 2-Amino-2-methylpropanoate; inhibited by L-Alanine; rate law Competitive inhibition; pH 7, 37 °C; Ki(L-Alanine) 7.8e-05 M, concentration(2-Amino-2-methylpropanoate) 0 to 4e-05 M, concentration(L-Alanine) 0.0004 M
  - 2-Amino-2-methylpropanoate => 2-Amino-2-methylpropanoate; inhibited by D-Alanine; rate law Competitive inhibition; pH 7, 37 °C; concentration(D-Alanine) 0.001 M, concentration(2-Amino-2-methylpropanoate) 0 to 4e-05 M, Ki(D-Alanine) 0.00031 M
  - 2-Amino-2-methylpropanoate => 2-Amino-2-methylpropanoate; inhibited by Glycine; rate law Competitive inhibition; pH 7, 37 °C; Ki(Glycine) 0.00049 M, concentration(2-Amino-2-methylpropanoate) 0 to 4e-05 M, concentration(Glycine) 0.0012 M
  - 2-Amino-2-methylpropanoate => 2-Amino-2-methylpropanoate; inhibited by L-Threonine; rate law Competitive inhibition; pH 7, 37 °C; concentration(L-Threonine) 0.004 M, concentration(2-Amino-2-methylpropanoate) 0 to 4e-05 M, Ki(L-Threonine) 0.0032 M
  - 2-Amino-2-methylpropanoate => 2-Amino-2-methylpropanoate; inhibited by L-Valine; rate law Competitive inhibition; pH 7, 37 °C; concentration(L-Valine) 0.002 M, concentration(2-Amino-2-methylpropanoate) 0 to 4e-05 M, Ki(L-Valine) 0.0016 M
  - 2-Amino-2-methylpropanoate => 2-Amino-2-methylpropanoate; inhibited by D-Threonine; rate law Competitive inhibition; pH 7, 37 °C; Ki(D-Threonine) 0.006 M, concentration(D-Threonine) 0.006 M, concentration(2-Amino-2-methylpropanoate) 0 to 4e-05 M
  - 2-Amino-2-methylpropanoate => 2-Amino-2-methylpropanoate; inhibited by Cycloserine; rate law Competitive inhibition; pH 7, 37 °C; Ki(Cycloserine) 0.0052 M, concentration(Cycloserine) 0.002 M, concentration(2-Amino-2-methylpropanoate) 0 to 4e-05 M
  - 2-Amino-2-methylpropanoate => 2-Amino-2-methylpropanoate; pH 7, 37 °C; concentration(2-Amino-2-methylpropanoate) 0.0001 to 0.016 M, Km(2-Amino-2-methylpropanoate) 0.003 M, Vmax 6.667e-08 mol s^-1 g^-1